7-[(3S)-(3-Amino-3-carboxypropyl)]wyosine in tRNA(Phe) (cpd31254) in ModelSEED biochemistry

formula C28H38N6O22P3R2, charge -3, mass 0.0

KEGG C20649

Formed in:
- S-Adenosyl-L-methionine + 7-[(3S)-3-Amino-3-carboxypropyl]-4-demethylwyosine in tRNA(Phe) <=> S-Adenosyl-homocysteine + 7-[(3S)-(3-Amino-3-carboxypropyl)]wyosine in tRNA(Phe) (rxn40282, EC 2.1.1.282)
Consumed in:
- O2 + 2-Oxoglutarate + 7-[(3S)-(3-Amino-3-carboxypropyl)]wyosine in tRNA(Phe) <=> CO2 + Succinate + H+ + 7-(2-Hydroxy-3-amino-3-carboxypropyl)wyosine in tRNA(Phe) (rxn40298, EC 1.14.11.42)
- S-Adenosyl-L-methionine + 7-[(3S)-(3-Amino-3-carboxypropyl)]wyosine in tRNA(Phe) <=> S-Adenosyl-homocysteine + 7-[(3S)-3-Amino-3-(methoxycarbonyl)propyl]wyosine in tRNA(Phe) (rxn40342, EC 2.1.1.290)